Pathway figure: Working model for Hk1/Rrp1 and Rrp2/RpoN/RpoS TCS during the enzootic cycle
Paper: The Hybrid Histidine Kinase Hk1 Is Part of a Two-Component System That Is Essential for Survival of Borrelia burgdorferi in Feeding Ixodes scapularis Ticks   . Melissa J. Caimano, et al. Infect Immun. 2011 Aug;79(8):3117-3130. PMC3147546, F8

Caption: Working model for Hk1/Rrp1 and Rrp2/RpoN/RpoS TCS during the enzootic cycle. At the onset of feeding, Hk1 senses unique host- and/or tick-derived molecules generated within the feeding site. These feeding-specific molecules must be small enough to rapidly traverse the spirochete's outer membrane and engage Hk1's D1 and D2 periplasmic sensor domains. During acquisition, spirochetes first encounter these molecules as they migrate into the feeding site, while spirochetes within flat nymphs (or larvae infected by immersion) would encounter these ligands solely within the midgut (). The Hk1/Rrp1-directed synthesis of c-di-GMP initiates an adaptive response that enables spirochetes either to evade killing by noxious substances within midgut epithelium as feeding progresses (, , , , ) or to adjust metabolically to growth within the arthropod vector. In contrast to the Rrp2/RpoN/RpoS pathway, which is active (ON) only within feeding nymphs, the Hk1/Rrp1 TCS is essential for survival during both the larval and nymphal blood meals.
